Organism: Oryctolagus cuniculus
Assembly: Homodimer

Components:
alpha-aminoacyl-tRNA (CHEBI:2651), 1 copy
EEF1A2 (Elongation factor 1-alpha 2, UniProt Q71V39), 2 copies

EC: 3.6.5
Rhea reactions: RHEA:19669
PDB structures: 6RA9
Evidence: physical interaction evidence used in manual assertion (ECO:0000353); wwpdb:4C0S
References: PMID 37082266, PMID 25326326, PMID 32875694

Complex: Translation elongation factor 1, EEF1A2 variant complex
Complex Portal accession: CPX-26577
Also called: Elongation initiation complex; eEF1A2 complex; Eukaryotic elongation factor 1 complex; Elongation Factor eEF1A2 complex

Complex catalyzes the GTP-dependent binding of aminoacyl-tRNA (aa-tRNA) to the ribosomes's A-site during the elongation phase of protein biosynthesis. EEF1A2 belongs to the eEF1A family and is highly homologous to EEF1A1 (P68105). Upon elongation initiation, GTP-bound eEF1A2 forms a ternary complex with aa-tRNA of any amino acid specificity. eEF1A2-GTP-aa-tRNA subsequently delivers aa-tRNA to the ribosomal pre-A site. aa-tRNA anticodon base-pairing to the mRNA codon in the A-site, promotes GTP hydrolysis, allowing aa-tRNA to be accommodated in the A-site. Eventually, the GDP-bound eEF1A2 leaves the ribosome. Ribosome-catalyzed peptide bond formation extends the protein chain, transferring it from the P-site peptidyl tRNA to the A-site aa-tRNA, extending it by one amino acid. The expression of EEF1A2 and EEF1A1 is thought to be mutually exclusive.

Properties: One molecule of the eEF1B complex successfully binds six molecules of this complex which facilitates the exchange of eEF1A2-bound GDP for another GTP molecule.

Gene Ontology: translation elongation factor activity (GO:0003746); eukaryotic translation elongation factor 1 complex (GO:0005853); translational elongation (GO:0006414); hydrolase activity (GO:0016787)